# RNase PH
Organism: Homo sapiens
Source: UniProt family, family

Members (6):
EXOSC4, EXOSC5, EXOSC6, EXOSC7, EXOSC8, EXOSC9